# Piroxantrone hydrochloride (USAN)
KEGG drug D05510

Properties
Formula: C21H25N5O4. 2HCl
Exact mass: 483.144
Mol weight: 484.3762

Efficacy
Antineoplastic

Targets
TOP2

Class
Antineoplastic
DG01727  Anthraquinone antineoplastic

Classification
Drug groups > Antineoplastic > DG01727  Anthraquinone antineoplastic
Target-based classification of drugs > Enzymes > Isomerases (EC5) > DNA topoisomerase > TOP2

Comment
anthraquinone derivative - anthrapyrazole

Cross-references
CAS: 105118-12-5
PubChem: 47207179
LigandBox: D05510
